Pathway figure: Metabolic pathways of methane oxidation and denitrification in the predominant Methylobacter species present in Lacamas Lake as inferred from the presence of encoding genes in MAG bin‐63
Paper: Methane oxidation in anoxic lake water stimulated by nitrate and sulfate addition. Sigrid van Grinsven, et al. Environ Microbiol. 2020 Feb;22(2):766-782. PMC7027835, F7

Caption: Metabolic pathways of methane oxidation and denitrification in the predominant Methylobacter species present in Lacamas Lake as inferred from the presence of encoding genes in MAG bin‐63. Enzymes/pathways indicated in green were encoded by the genome, orange‐streaked indicates the presence of an incomplete pathway. Grey pathways were not detected. The asterisk indicates the full fermentation pathway as shown in Fig. . FDH, formate dehydrogenase; H4F, methylene tetrahydrofolate pathway; H4MPT, tetrahydromethanopterin pathway; MDH, methanol dehydrogenase; RuMP, ribulose monophosphate pathway.
